Glycolysis in Rhodopseudomonas palustris (strain BisA53)

Class: Carbohydrate degradation

Sub-pathway: D-glyceraldehyde 3-phosphate from glycerone phosphate
Step 1 of 1: Triosephosphate isomerase, gene tpiA (RPE_2593), UniProt Q07NF3, EC 5.3.1.1
  D-glyceraldehyde 3-phosphate = dihydroxyacetone phosphate [RHEA:18585]
  Location: Cytoplasm
  Evidence for the pathway: by sequence model

Sub-pathway: pyruvate from D-glyceraldehyde 3-phosphate
Step 3 of 5: 2,3-bisphosphoglycerate-dependent phosphoglycerate mutase, gene gpmA (RPE_0342), UniProt Q07UT3, EC 5.4.2.11
  (2R)-2-phosphoglycerate = (2R)-3-phosphoglycerate [RHEA:15901]
  Evidence for the pathway: by sequence model
Step 4 of 5: Enolase, gene eno (RPE_2607), UniProt Q07ND9, EC 4.2.1.11
  (2R)-2-phosphoglycerate = phosphoenolpyruvate + H2O [RHEA:10164]
  Cofactors: Mg(2+)
  Location: Cytoplasm. Secreted. Cell surface
  Evidence for the pathway: by sequence model
